Radiation stress activates multiple mitochondria-related signaling pathways that coordinate cellular responses to damage
Advances in mitochondrial dysfunction in radiation tissue injury. Jianhuang Rong, et al. Front Physiol. 2025;16(NA). PMC12439473, F3

Radiation stress activates multiple mitochondria-related signaling pathways that coordinate cellular responses to damage. Under energy depletion, the AMPK/PGC-1α pathway is activated, enhancing PGC-1α expression and improving cellular energy metabolism. Oxidative stress stimulates the Nrf2 pathway, which translocates to the nucleus, activates ARE, induces antioxidase expression, and promotes TFAM-mediated mitochondrial biogenesis to alleviate oxidative stress. Mitophagy inhibits activation of the NLRP3 inflammasome signaling pathway, thereby suppressing inflammation. Created in BioRender. rong, j. (2025) https://BioRender.com/a8plvxf

Text mining of the figure suggests these Homo sapiens genes: PRKAA1, PRKAA2, PRKAB1, PRKAB2, PRKAG1, PRKAG2, PRKAG3, PPARGC1A, TFAM, GABPA, NFE2L2
